Category: Baculoviral IAP repeat containing
Organism: Homo sapiens
Source: HGNC, mainclass

Members (8):
BIRC2, BIRC3, BIRC5, BIRC6, BIRC7, BIRC8, NAIP, XIAP